PFN2: pathway-derived functional interactions
Reactome functional interaction network. Organism: Homo sapiens.

PFN2 is acted on by [expression control] EP300.